The Stimulator of Interferon Genes Protein (STING) Family (TC 1.A.140)

Transporter Classification Database family. Class 1: Channels/Pores; subclass 1.A: α-Type Channels.

The Stimulator of Interferon Genes Protein (STING) Family

STING is a facilitator of innate immune signaling that acts as a sensor of cytosolic DNA from bacteria and viruses and promotes the production of type I interferon (IFN-alpha and IFN-beta) (Ishikawa and Barber 2008, Shang et al. 2019). Moreover, an alternatively spliced STING isoform localizes in the cytoplasmic membrane and directly senses extracellular cGAMP (Li et al. 2022) (see 2.A.48.1.1). Zhang et al. 2022 presented a vivid panorama of STING biology taking into account the details of the biochemical assay and structural information, especially its versatile outputs and functions beyond IFN induction. They also summarized the roles of STING in the pathogenesis of various diseases and highlighted the development of small-molecular compounds targeting STING for disease treatment. A non-nucleotide STING agonist that does not target the cGAMP-binding pocket has been identified (Matsumoto et al. 2023). STING promotes the progression of autosomal dominant polycystic kidney disease (ADPKD) by regulating mitochondrial function, inflammation, fibrosis, and apoptosis (Wu et al. 2024).

2',3'-cGAMP, produced by the DNA sensor cGAS, activates STING and triggers an immune response during infection. Liu et al. 2023 found that apo-STING interacts with a bilayer with head-to-head as well as side-by-side packing, mediated by its ligand-binding domain (LBD). This type of assembly holds two endoplasmic reticulum (ER) membranes together not only to prevent STING ER exit but also to eliminate the recruitment of TBK1, representing the autoinhibited state of STING. The filament structure of the STING/2',3'-cGAMP complex, which adopts a bent monolayer assembly mediated by LBD and the transmembrane domain (TMD). The active, curved STING polymer could deform the ER membrane to support its ER exit and anterograde transport (Liu et al. 2023).

Increased STIM1 (see TC# 1.A.52.1.1) facilitates the aberrant proliferation and apoptosis of vascular smooth cells (VSMC) and macrophages which can promote the formation of rupture-prone plaques (Wan et al. 2022). While regulating the cytosolic Ca2+ concentration, STIM1 activates STING through altered intracellular Ca2+ concentrations; Ca2+ is a critical pro-inflammatory molecule. The cGAS-STING pathway is linked with cellular proliferation and phenotypic conversion of VSMC and enhances the progression of atherosclerosis plaques. Thus, STIM1/cGAS-STING is involved in the progression of atherosclerosis and plaque vulnerability (Wan et al. 2022). Human STING functions as a proton channel to promote LC3B lipidation and NLRP3 inflammasome activation (PMID# 37565720).

Proton leakage from organelles is a common signal for noncanonical light chain 3B (LC3B) lipidation and inflammasome activation, processes induced upon stimulator of interferon gene (STING) activation. On the basis of structural analysis, Liu et al. 2023 hypothesized that human STING is a proton channel. They found that STING activation induced a pH increase in the Golgi and that STING reconstituted in liposomes enabled transmembrane proton transport. Compound 53 (C53), a STING agonist that binds the putative channel interface, blocked STING-induced proton flux in the Golgi and in liposomes. STING-induced LC3B lipidation and inflammasome activation were also inhibited by C53, suggesting that STING's channel activity is critical for these two processes. STING's interferon-induction function can be decoupled from its roles in LC3B lipidation and inflammasome activation (Liu et al. 2023). Clathrin-associated AP-1 controls termination of STING signalling (Liu et al. 2022).

A conserved H+ channel function of STING mediates noncanonical autophagy and cell death (Xun et al. 2024). The cGAS/STING pathway triggers inflammation upon diverse cellular stresses such as infection, cellular damage, aging, and diseases. STING also triggers noncanonical autophagy, involving LC3 lipidation on STING vesicles through the V-ATPase-ATG16L1 axis, as well as induces cell death. The proton pump V-ATPase senses organelle deacidification in other contexts, but STING activates V-ATPase for noncanonical autophagy. A conserved channel function of STING in proton efflux and vesicle deacidification has been demonstrated (Xun et al. 2024). STING activation induces an electron-sparse pore in its transmembrane domain, which mediates proton flux in vitro and the deacidification of post-Golgi STING vesicles in cells. A chemical ligand of STING, C53, which binds to and blocks its channel, strongly inhibits STING-mediated proton flux in vitro. C53 fully blocks STING trafficking from the ER to the Golgi, but adding C53 after STING arrives at the Golgi allows for selective inhibition of STING-dependent vesicle deacidification, LC3 lipidation, and cell death, without affecting trafficking. The discovery of STING as a channel opens new opportunities for selective targeting of canonical and noncanonical STING functions (Xun et al. 2024).

The transport reaction believed to be catalyzed by STING is:

H+ (out) ⇋ H+ (in)